Beta-D-Glucuronides (cpd22449) in ModelSEED biochemistry

formula C6H8O7R, charge -1; SMILES *O[C@@H]1O[C@H](C(=O)[O-])[C@@H](O)[C@H](O)[C@H]1O

Synonyms: a beta-D-glucosiduronate; a glucuronide; an acceptor beta-D-glucuronoside

MetaCyc Beta-D-Glucuronides

Consumed in:
- H2O + Beta-D-Glucuronides <=> Alcohols + GLUCURONATE (rxn19229, EC 3.2.1.31)
- H2O + Beta-D-Glucuronides <=> Glucuronate + Alcohols (rxn41462, EC 3.2.1.31)